A mathematical model (Embryophyta)

Compartments: c (size 1) GO:0005623

Species
- NADPH: initial 110; fixed; CHEBI:16474
- NADPplus: initial 40; fixed; CHEBI:18009. se ha cambiado las concentraciones iniciales de NADPplus y NADPF
- GSH: initial 4000; fixed; CHEBI:16856
- GSSG: initial 0; fixed; CHEBI:16856
- ASC: initial 10000; fixed; CHEBI:22651
- DHA: initial 0; fixed; CHEBI:17242
- MDA: initial 0; fixed; CHEBI:16504
- H2O2: initial 0; fixed; CHEBI:16240
- APX: initial 40; fixed; EC 1.11.1.11
- CoI: initial 0; fixed; CHEBI:63248
- CoII: initial 0; fixed; CHEBI:63248
- APXi: initial 0; fixed; EC 1.11.1.11
- O2neg: initial 0; fixed; CHEBI:29356

Rules and equations
- vGR = kcatGR * GR * NADPH * GSSG / (KMNADPH * GSSG + KMGSSG * NADPH + NADPH * GSSG)
- vDHAR = kcatDHAR * DHAR * DHA * GSH / (K + KMDHA * GSH + KMGSH * DHA + DHA * GSH)
- vSOD = kSOD * SOD * O2neg
- c13 = k13 * MDA / (k11 + 2 * k12 * NADPplus + k13 * MDA)
- c11 = k11 / (k11 + 2 * k12 * NADPplus + k13 * MDA)
- c12 = 2 * k12 * NADPplus / (k11 + 2 * k12 * NADPplus + k13 * MDA)
- i = floor(time / 24)
- ai = {a0 if i = 0; otherwise {a1 if i = 1; otherwise {a2 if i = 2; otherwise {a3 if i = 3; otherwise {a4 if i = 4; otherwise {a5 if i = 5; otherwise {a6 if i = 6; otherwise {a7 if i = 7; otherwise {a8 if i = 8; otherwise {a9 if i = 9; otherwise {a10 if i = 10; otherwise {a11 if i = 11; otherwise {a12 if i = 12; otherwise {a13 if i = 13; otherwise {a14 if i = 14; otherwise a15}}}}}}}}}}}}}}}
- F1 = {ai + ai * sin(2 * pi * (time - i * 24) / (b + incr * i) + c_0) if time >= i * 24 and time <= i * 24 + b + incr * i; otherwise 0}
- F12 = c12 * F1
- kN = kN_cte * F12
- F13 = c13 * F1
- F11 = c11 * F1
- FN = kN * NADPH
- vAPX = k2APX * CoI * ASC + k3APX * CoII * ASC
- vMDAR = kcatMDAR * MDAR * NADPH * MDA / (KMNADPH2 * MDA + KMMDA * NADPH + NADPH * MDA)
- d(NADPH)/dt = -vGR - kN * NADPH + F12 * 0.5 - vMDAR
- d(NADPplus)/dt = vGR + kN * NADPH - F12 * 0.5 + vMDAR
- d(GSH)/dt = 2 * (vGR - vDHAR - k4 * O2neg * GSH - k3 * DHA * GSH)
- d(GSSG)/dt = -vGR + vDHAR + k4 * O2neg * GSH + k3 * DHA * GSH
- d(ASC)/dt = vDHAR + k1 * MDA^2 + k3 * DHA * GSH + F13 - k2APX * ASC * CoI - k3APX * ASC * CoII - k6 * O2neg * ASC - 2 * k5 * H2O2 * ASC + 2 * vMDAR
- d(DHA)/dt = -vDHAR + k1 * MDA^2 - k3 * DHA * GSH
- d(MDA)/dt = k2APX * ASC * CoI + k3APX * ASC * CoII - 2 * k1 * MDA^2 + k6 * O2neg * ASC + 2 * k5 * H2O2 * ASC - F13 - 2 * vMDAR
- d(H2O2)/dt = vSOD - k1APX * H2O2 * APX - k4APX * H2O2 * CoI + k2 * O2neg^2 + k6 * O2neg * ASC + k4 * O2neg * GSH - k5 * H2O2 * ASC
- d(APX)/dt = (-k1APX) * H2O2 * APX + k3APX * ASC * CoII + k5APX * (Metabolite_17 - APX - CoI - CoII)
- d(CoI)/dt = k1APX * H2O2 * APX - k2APX * ASC * CoI - k4APX * H2O2 * CoI
- d(CoII)/dt = k2APX * ASC * CoI - k3APX * ASC * CoII
- d(APXi)/dt = k4APX * H2O2 * CoI
- d(O2neg)/dt = (-2) * vSOD + F11 - 2 * k2 * O2neg^2 - k6 * O2neg * ASC - k4 * O2neg * GSH

Functions
- RUNIFORM(a, b) = (a + b) / 2

Parameters
k12 = 2200; k4 = 2520; k3 = 0.01; kSOD = 720000; SOD = 50; kcatDHAR = 511200; DHAR = 1.7; K = 500; KMDHA (KM_DHAR_DHA) = 70; KMGSH (KM_DHAR_GSH) = 2500; k1 = 1800; k13 = 15000
k2APX = 180000; k3APX = 7560; k4APX = 2520; k5APX = 1; k6 = 720; k5 = 0.0072; k1APX = 43200; k2 = 720; GR = 1.4; kcatGR = 2.142e+06; KMNADPH (KM-GR_NADPH) = 3; KMGSSG (KM_GR_GSSG) = 200
k11 = 30000; a1 = 4.02288e+06; b = 11; c_0 (c) = 4.71239; a2 = 3.89571e+06; incr = 0.25; a3 = 4.46105e+06; a4 = 4.14338e+06; a5 = 3.79389e+06; a6 = 4.19069e+06; a7 = 3.69961e+06; a8 = 3.86796e+06
a9 = 4.15653e+06; a10 = 3.63288e+06; a11 = 3.90116e+06; a12 = 3.9389e+06; a13 = 3.61462e+06; a14 = 3.54093e+06; a0 = 4.43197e+06; kN_cte = 0.005; a15 = 4.44576e+06; min = 3.5e+06; max = 4.5e+06; MDAR = 0
kcatMDAR = 1.08e+06; KMNADPH2 (KM-MDAR_NADPH) = 23; KMMDA (KM_MDAR_MDA) = 1.4; Metabolite_17 (Initial for APX) = 40

Initial assignments
- a1 = RUNIFORM(min, max)
- a2 = RUNIFORM(min, max)
- a3 = RUNIFORM(min, max)
- a4 = RUNIFORM(min, max)
- a5 = RUNIFORM(min, max)
- a6 = RUNIFORM(min, max)
- a7 = RUNIFORM(min, max)
- a8 = RUNIFORM(min, max)
- a9 = RUNIFORM(min, max)
- a10 = RUNIFORM(min, max)
- a11 = RUNIFORM(min, max)
- a12 = RUNIFORM(min, max)
- a13 = RUNIFORM(min, max)
- a14 = RUNIFORM(min, max)
- a0 = RUNIFORM(min, max)
- a15 = RUNIFORM(min, max)
- Metabolite_17 = APX

This is Valero2016 - Ascorbate-Glutathione cycle in chloroplasts under light/dark conditions (BioModels BIOMD0000000589).

Organism: Embryophyta
Publication: PMID 26797294
Annotated as: GO:0009628, GO:0033355

Valero2016 - Ascorbate-Glutathione cycle in chloroplasts under light/dark conditions
This model is described in the article:
Modeling the ascorbate-glutathione cycle in chloroplasts under light/dark conditions.
Valero E, Macià H, De la Fuente IM, Hernández JA, González-Sánchez MI, García-Carmona F.
BMC Syst Biol 2016; 10(1): 11
Abstract:
Light/dark cycles are probably the most important environmental signals that regulate plant development. Light is essential for photosynthesis, but an excess, in combination with the unavoidable presence of atmospheric oxygen inside the chloroplast, leads to excessive reactive oxygen species production. Among the defense mechanisms that activate plants to cope with environmental stress situations, it is worth noting the ascorbate-glutathione cycle, a complex metabolic pathway in which a variety of photochemical, chemical and enzymatic steps are involved.We herein studied the dynamic behavior of this pathway under light/dark conditions and for several consecutive days. For this purpose, a mathematical model was developed including a variable electron source with a rate law proportional to the intensity of solar irradiance during the photoperiod, and which is continuously turned off at night and on again the next day. The model is defined by a nonlinear system of ordinary differential equations with an on/off time-dependent input, including a parameter to simulate the fact that the photoperiod length is not constant throughout the year, and which takes into account the particular experimental kinetics of each enzyme involved in the pathway. Unlike previous models, which have only provided steady-state solutions, the present model is able to simulate diurnal fluctuations in the metabolite concentrations, fluxes and enzymatic rates involved in the network.The obtained results are broadly consistent with experimental observations and highlight the key role played by ascorbate recycling for plants to adapt to their surrounding environment. This approach provides a new strategy to in vivo studies to analyze plant defense mechanisms against oxidative stress induced by external changes, which can also be extrapolated to other complex metabolic pathways to constitute a useful tool to the scientific community in general.